Organism: Saccharomyces cerevisiae S288C
EC: 5.4.2.11
Copies in the complex: 2

## Function
Could be non-functional.

## Reactions catalysed
Glyceric acid 1,3-biphosphate <=> 2,3-Diphosphoglyceric acid
2,3-Diphosphoglyceric acid + Water <=> 3-Phosphoglyceric acid + Phosphate

Enzyme or complex: Bisphosphoglycerate mutase (Phosphoglycerate mutase 2, GPM2, UniProt Q12008)